One subsystem of iSSON_1240, a genome-scale metabolic model of Shigella sonnei Ss046: 19 reactions and 19 genes.

1. Aspartate kinase, EC 2.7.2.4
   L-Aspartate + ATP <-> 4-Phospho-L-aspartate + ADP  (cytosol)
   Genes: thrA [SSON_0002] or metL [SSON_4114] or lysC [SSON_4202]

2. Aspartate-semialdehyde dehydrogenase, EC 1.2.1.11
   L-Aspartate 4-semialdehyde + NADP+ + Phosphate <-> 4-Phospho-L-aspartate + H+ + NADPH  (cytosol)
   Genes: asd [SSON_3673]

3. L-allo-threonine dehydrogenase, EC 1.1.1.381
   L-Allo-threonine + NADP+ <-> L-2-Amino-3-oxobutanoate + H+ + NADPH  (cytosol)
   Genes: ydfG [SSON_1589]

4. L-2-amino-3-oxobutanoate decarboxylation (spontaneous), EC 1.1.1.381
   L-2-Amino-3-oxobutanoate + H+ -> Aminoacetone + CO2  (cytosol)
   Genes: none (spontaneous)

5. Aminopropanol dehydrogenase reversible, EC 2.3.1.37, 1.1.1.75
   Aminoacetone + H+ + NADH <-> 1-Aminopropan-2-ol + NAD+  (cytosol)
   Genes: gldA [SSON_4119]

6. Homoserine dehydrogenase (NADPH), EC 1.1.1.3
   L-Homoserine + NADP+ <-> L-Aspartate 4-semialdehyde + H+ + NADPH  (cytosol)
   Genes: metL [SSON_4114] or thrA [SSON_0002]

7. Dihydrodipicolinate synthase
   L-Aspartate 4-semialdehyde + Pyruvate -> 2,3-Dihydrodipicolinate + 2 H2O + H+  (cytosol)
   Genes: dapA [SSON_2559]

8. Dihydrodipicolinate reductase (NADPH), EC 1.3.1.26
   2,3-Dihydrodipicolinate + H+ + NADPH -> NADP+ + 2,3,4,5-Tetrahydrodipicolinate  (cytosol)
   Genes: dapB [SSON_0036]

9. Tetrahydrodipicolinate succinylase, EC 2.3.1.117
   H2O + Succinyl-CoA + 2,3,4,5-Tetrahydrodipicolinate -> CoA + N-Succinyl-2-L-amino-6-oxoheptanedioate  (cytosol)
   Genes: dapD [SSON_0178]

10. Succinyldiaminopimelate transaminase, EC 2.6.1.17
   2-Oxoglutarate + N-Succinyl-LL-2,6-diaminoheptanedioate <-> L-Glutamate + N-Succinyl-2-L-amino-6-oxoheptanedioate  (cytosol)
   Genes: argD [SSON_3490]

11. Homoserine kinase, EC 2.7.1.39
   ATP + L-Homoserine -> ADP + H+ + O-Phospho-L-homoserine  (cytosol)
   Genes: thrB [SSON_0003]

12. Threonine synthase, EC 4.2.3.1
   H2O + O-Phospho-L-homoserine -> Phosphate + L-Threonine  (cytosol)
   Genes: thrC [SSON_0004]

13. Threonine aldolase, EC 4.1.2.5, 4.1.2.48
   L-Threonine -> Acetaldehyde + Glycine  (cytosol)
   Genes: glyA [SSON_2634] or ybjU [SSON_0856]

14. Phospho-L-threonine phosphatase (periplasmic), EC 3.1.3
   H2O + L-Threonine O-3-phosphate -> Phosphate + L-Threonine  (periplasm)
   Genes: aphA [SSON_4235]

15. Succinyl-diaminopimelate desuccinylase, EC 3.5.1.18
   H2O + N-Succinyl-LL-2,6-diaminoheptanedioate -> LL-2,6-Diaminoheptanedioate + Succinate  (cytosol)
   Genes: dapE [SSON_2552]

16. Diaminopimelate epimerase, EC 5.1.1.7
   LL-2,6-Diaminoheptanedioate <-> Meso-2,6-Diaminoheptanedioate  (cytosol)
   Genes: dapF [SSON_3982]

17. Diaminopimelate decarboxylase, EC 4.1.1.20
   Meso-2,6-Diaminoheptanedioate + H+ -> CO2 + L-Lysine  (cytosol)
   Genes: lysA [SSON_2998]

18. Lysine decarboxylase, EC 4.1.1.18
   H+ + L-Lysine -> 1,5-Diaminopentane + CO2  (cytosol)
   Genes: ldcC [SSON_0199]

19. L-allo-Threonine Aldolase
   L-Allo-threonine -> Acetaldehyde + Glycine  (cytosol)
   Genes: glyA [SSON_2634] or ybjU [SSON_0856]

Genes: asd, thrA, metL, lysC, gldA, ydfG, lysA, dapF, dapB, dapA, thrB, ldcC, aphA, dapE, argD, dapD, glyA, ybjU, thrC

Subsystem: Threonine and Lysine Metabolism